Pathway: cyclic 2,3-diphosphoglycerate biosynthesis
Organism: Methanothermus fervidus (strain ATCC 43054 / DSM 2088 / JCM 10308 / V24 S)

Class: Thermoadapter biosynthesis

Sub-pathway: cyclic 2,3-diphosphoglycerate from 2-phospho-D-glycerate
Step 1 of 2: 2-phosphoglycerate kinase, gene pgk2 (Mfer_0247), UniProt Q49156, EC 2.7.2.16
  (2R)-2-phosphoglycerate + ATP = (2R)-2,3-bisphosphoglycerate + ADP + H(+) [RHEA:42408] PMID:2226838, PMID:8159166
  Cofactors: a divalent metal cation
  Function: Catalyzes the phosphorylation of 2-phosphoglycerate to 2,3-diphosphoglycerate. Involved in the biosynthesis of cyclic 2,3-bisphosphoglycerate, a thermoprotectant.
  Evidence for the pathway: curator inference (PMID:2226838, PMID:8159166)
